Type: complex
Organism: Homo sapiens

Targets:
1. [this complex] up-regulates Nonsense-mediated mRNA decay (phenotype). PMID 17803942

Regulator: Upf-EJC
Identifier: SIGNOR-C367
Members: UPF1, UPF3B, UPF2